Biosynthesis of  in Limnothrix  sp.  CACIAM 69d

Organism: Limnothrix  sp.  CACIAM 69d (NCBI taxon 1890733)
Biosynthetic class: ribosomal, RiPP (RiPP type Cyanobactin; Precursor LimE2 (OKY71022.1) and LimE3 (OKY70956.1) are removed from NCBI due to reassembly; peptidases RFP52079.1, RFP52076.1; precursor peptide MKKDLKALMPQTVAPVQRETSATVSRDGNAITPHKYSLQGFGVMIPFAGDDAE, core KYSLQGFGVMIP; other crosslink between residues 36 and 46 (N-to-C macrocyclization))
Locus: MKGP02000097.1, positions 11128-17958. Evidence linking the locus to the compound: Enzymatic assays [doi:10.1038/s41929-022-00822-2]; Enzymatic assays [doi:10.1021/jacs.3c07373]
Annotation: completeness complete, quality high, entry retired (Missing compound name).

Substrate sequence LimE2  (OKY71022.1)  LimE3 (OKY70956.1) not in the same gene cluster

Annotated genes
RFP52079.1: protease
RFP52076.1: protease
MKKDLKALMPQTVAPVQRETSATVSRDGNAITPHKYSLQGFGVMIPFAGDDAE: precursor

References: doi:10.1038/s41929-022-00822-2, doi:10.1021/jacs.3c07373